RBP4
Organism: Homo sapiens

Complexes listed under this subunit:
1. RBP4 x2 [PDB; PDB:3fmz, PDB:4psq, PDB:4o9s]